Caption: Response mechanism of endogenous JA to abiotic stress. Note: Positive regulatory actions or under light conditions are indicated by arrows and by lines and bars under dark conditions. Double slashes indicate that the process cannot proceed. Salt, drought, or heavy metal stress conditions induce oxidative stress due to elevated reactive oxygen species (ROS) generation levels. The JA produced facilitates stress tolerance by modulating major enzymatic components (SOD and APX) of antioxidant defense systems. In light, the secretion of extra-floral nectar (EFN) is promoted by JA and jasmonate isoleucine conjugate (JA-Ile). Conversely, no light inhibits the secretion of EFN by JA, but not JA-Ile. Far-red (FR) light induces phytochrome A (phyA) and activities of the JA singling pathway. SOD: superoxide dismutase; APX: ascorbate peroxidase.
Paper: Functions of Jasmonic Acid in Plant Regulation and Response to Abiotic Stress. Jia Wang, et al. Int J Mol Sci. 2020 Feb;21(4):1446. PMC7073113, F2
Pathway figure: Response mechanism of endogenous JA to abiotic stress
